Retinol metabolism in Arabidopsis thaliana
Subsystem of Published model iRS1597, a genome-scale metabolic model of Arabidopsis thaliana. It holds 2 reactions and 1 gene.
The model file names no subsystems; reactions are grouped by the subsystem or pathway that their identifiers have in BiGG, VMH, KEGG or MetaCyc, so a group may be only a fragment of its pathway.

- NADPH + H+ + Retinal <-> NADP+ + Retinol in the cytoplasm. retinol: NADP+ oxidoreductase, encoded by IBR1 [AT4G05530].
- NADPH + H+ + 9-cis-Retinal <-> NADP+ + 9-cis-Retinol in the cytoplasm. R08383_c, encoded by IBR1 [AT4G05530].